Organism: Escherichia coli O127:H6 (strain E2348/69 / EPEC)

Sub-pathway: D-glucose from alpha,alpha-trehalose
Step 1 of 1: Cytoplasmic trehalase, gene treF (E2348C_3761), UniProt B7UL72, EC 3.2.1.28
  alpha,alpha-trehalose + H2O = alpha-D-glucose + beta-D-glucose [RHEA:32675]
  Location: Cytoplasm
  Function: Hydrolyzes trehalose to glucose. Could be involved, in cells returning to low osmolarity conditions, in the utilization of the accumulated cytoplasmic trehalose, which was synthesized in response to high osmolarity.
  Evidence for the pathway: by sequence model

Pathway: trehalose degradation (glycan degradation) in Escherichia coli O127:H6 (strain E2348/69 / EPEC).
